Pathway figure: Potential mechanisms linking obesity and T2DM to early-onset colorectal cancer
Paper: Early-onset colorectal cancer as an emerging disease of metabolic dysregulation. Mengxi Du, et al. Nat Rev Endocrinol. 2025 Nov;21(11). PMC12707992, F2
Automatic matches of the figure's words to Homo sapiens gene names (unchecked): IGF1, IL6, CRP, CSRP1, PPIAP10, TNF, IL1A, IL1B, SLC2A4, SEMA6A

Caption: Key pathways include insulin resistance and hyperinsulinaemia, chronic inflammation, and altered microbiome in the gut. Excess adiposity promotes insulin resistance, leading to chronic hyperinsulinaemia and impaired glucose metabolism. Insulin stimulates cell proliferation and inhibits apoptosis through the phosphatidylinositol 3-kinase (PI3K)–AKT–mTOR and RAS–mitogen-activated protein kinase (MAPK) signalling pathways, creating a pro-tumorigenic environment. Hyperglycaemia further contributes to carcinogenesis by promoting the production of reactive oxygen species, causing DNA damage and aberrant gene expression. Obesity and type 2 diabetes mellitus (T2DM) induce low-grade inflammation, characterized by elevated levels of cytokines and altered adipokine secretion. Chronic inflammation can drive colorectal cancer by promoting DNA damage through oxidative stress and dysfunction of the intestinal epithelial barrier. Macrophage polarization towards the pro-inflammatory M1 phenotype in adipose tissue promotes cytokine release, contributing to insulin resistance and systemic inflammation. Obesity and T2DM alter the composition of the gut microbiota, with reduced numbers of butyrate-producing bacteria and increased numbers of opportunistic pathogens, stimulating oncogenic signalling and promoting inflammation and suppression of antitumour immune responses. Microbial metabolites, such as short-chain fatty acids (SCFAs) and secondary bile acids, modulate inflammation and gut barrier function. Impaired barrier integrity allows bacterial components to infiltrate into surrounding tissues, activating inflammatory and immune responses and promoting tumorigenesis. Additionally, gut dysbiosis associated with obesity or T2DM might also influence colorectal tumorigenesis through gut–brain axis signalling or the insulin–PI3K pathway. Collectively, these interconnected mechanisms highlight how metabolic dysfunction, chronic inflammation and altered gut microbial composition might accelerate colorectal tumorigenesis, with potential age-specific differences contributing to the rising incidence of early-onset colorectal cancer. CRP, C-reactive protein; IGF, insulin-like growth factor; TNF, tumour necrosis factor
